MNXR189186: cytokinin dehydrogenase

Reaction: Reduced acceptor + 3-methyl-2-butenal + adenine = N(6)-dimethylallyladenine + Acceptor + H2O
Not balanced or not checked.
EC numbers: 1.5.99.12 (cytokinin dehydrogenase)

The same reaction in each source database:
- SABIO-RK 5304: H2O + Acceptor + N6-(delta2-Isopentenyl)-adenine = Adenine + Reduced acceptor + 3-Methylbut-2-enal
